# bifunctional autolysin
KEGG ortholog K13714
Symbol: atl
EC: 3.5.1.28, 3.2.1.96

Pathways:
  Other glycan degradation (map00511)

Functional classification:
  Enzymes > 3. Hydrolases > 3.2  Glycosylases > 3.2.1  Glycosidases, i.e. enzymes that hydrolyse O- and S-glycosyl compounds > 3.2.1.96  mannosyl-glycoprotein endo-beta-N-acetylglucosaminidase
  Enzymes > 3. Hydrolases > 3.5  Acting on carbon-nitrogen bonds, other than peptide bonds > 3.5.1  In linear amides > 3.5.1.28  N-acetylmuramoyl-L-alanine amidase

Cross-references:
  COG: COG5632 COG4193
  GO: 0008745 0033925
  CAZy: GH73

References:
  Bourgeois I et al. Characterization of AtlL, a bifunctional autolysin of Staphylococcus lugdunensis with N-acetylglucosaminidase and N-acetylmuramoyl-l-alanine amidase activities. FEMS Microbiol Lett 290:105-13 (2009) doi:10.1111/j.1574-6968.2008.01414.x
